WDFY3: innate immunity interactions
Curated in InnateDB. Organism: Homo sapiens.

- ATG16L1 interacts with WDFY3 (physical association). anti tag coimmunoprecipitation, epithelial cell, cervical cancer cell line, PMID 20417604; affinity chromatography technology, PMID 20417604
- Complex of 3 interactors (physical association). anti tag coimmunoprecipitation, epithelial cell, cervical cancer cell line, PMID 20417604
- HTT interacts with WDFY3 (physical association). coimmunoprecipitation, fibroblast, PMID 20417604
- WDFY3 interacts with ATG5 (physical association). anti tag coimmunoprecipitation, epithelial cell, cervical cancer cell line, PMID 20417604; coimmunoprecipitation, fibroblast, PMID 20417604; affinity chromatography technology, PMID 20417604
- WDFY3 interacts with MAP1LC3B (physical association). coimmunoprecipitation, fibroblast, PMID 20417604
- WDFY3 interacts with SQSTM1 (physical association). coimmunoprecipitation, fibroblast, PMID 20417604; affinity chromatography technology, PMID 20168092; affinity chromatography technology, PMID 20971078; affinity chromatography technology, PMID 24128730
- WDFY3 physically interacts with ATG5 (physical interaction). pull down, PMID 20417604